Organism: Escherichia coli O157:H7 (strain EC4115 / EHEC)

Sub-pathway: ADP-L-glycero-beta-D-manno-heptose from D-glycero-beta-D-manno-heptose 7-phosphate
Step 1 of 4: Bifunctional protein HldE, gene hldE (ECH74115_4363), UniProt B5YR91, EC 2.7.1.167, 2.7.7.70
  D-glycero-beta-D-manno-heptose 7-phosphate + ATP = D-glycero-beta-D-manno-heptose 1,7-bisphosphate + ADP + H(+) [RHEA:27473]
  D-glycero-beta-D-manno-heptose 1-phosphate + ATP + H(+) = ADP-D-glycero-beta-D-manno-heptose + diphosphate [RHEA:27465]
  Evidence for the pathway: by sequence model
Step 3 of 4: Bifunctional protein HldE, gene hldE (ECH74115_4363), UniProt B5YR91, EC 2.7.1.167, 2.7.7.70
  D-glycero-beta-D-manno-heptose 7-phosphate + ATP = D-glycero-beta-D-manno-heptose 1,7-bisphosphate + ADP + H(+) [RHEA:27473]
  D-glycero-beta-D-manno-heptose 1-phosphate + ATP + H(+) = ADP-D-glycero-beta-D-manno-heptose + diphosphate [RHEA:27465]
  Evidence for the pathway: by sequence model
Step 4 of 4: ADP-L-glycero-D-manno-heptose-6-epimerase, gene hldD (ECH74115_4992), UniProt B5YWC0, EC 5.1.3.20
  ADP-D-glycero-beta-D-manno-heptose = ADP-L-glycero-beta-D-manno-heptose [RHEA:17577]
  Cofactors: NADP(+)
  Evidence for the pathway: by sequence model

Pathway: ADP-L-glycero-beta-D-manno-heptose biosynthesis (nucleotide-sugar biosynthesis) in Escherichia coli O157:H7 (strain EC4115 / EHEC).
